Metabolic Actions of Angiotensin II and Insulin: A Microvascular Endothelial Balancing Act
Metabolic Actions of Angiotensin II and Insulin: A Microvascular Endothelial Balancing Act. Ranganath Muniyappa, et al. Mol Cell Endocrinol. ;378(0):59-69. PMC3478427, F3

Stimulation of AT1R activates PKC, ERK, JNK, and p70S6K to inhibit IRS/PI3K/Akt/eNOS pathway. Increased oxidative stress “uncouples” eNOS and reduces NO bioavailability. Chronic activation of AT1R decreases NO production, increases endothelial ET-1 expression, and creates an imbalance between vasodilator and vasoconstrictor actions of insulin. AT1R, angiotensin II type receptor type 1; PKC, protein kinase C; IRS, insulin receptor substrate; ERK, extracellular signal-regulated kinase; JNK, C-Jun N-terminal kinase; p70S6K, p70 ribosomal S6 kinase; AP-1, activator protein-1; NO, nitric oxide; and ET-1, endothelin-1.

Possible Homo sapiens genes, matched automatically to the figure's text: AR, GRB2, PDK1
